Organism: Homo sapiens

Ligands in cell-cell communication lists:
- Calcium: listed by MetaLinksDB; metabolite activation; score 975
- F2RL1 (Proteinase-activated receptor 2): listed by Cellinker (via LIANA)
- Sodium: listed by MetaLinksDB; metabolite activation; score 864

Receptor: ATP2A2
Protein name: Sarcoplasmic/endoplasmic reticulum calcium ATPase 2